MNXR135912: Phosphatidate phosphatase (periplasmic, n-C14:0)

Reaction: 1,2 ditetradecanoylglycerol (MNXM2902) + phosphate (MNXM9) = 1,2-ditetradecanoyl-sn-glycerol 3-phosphate (MNXM737416) + H2O (WATER)
Not balanced or not checked.
Compounds:
- 1,2 ditetradecanoylglycerol (MNXM2902; chebi:83320), C31H60O5, charge 0, SMILES CCCCCCCCCCCCCC(=O)OCC(CO)OC(=O)CCCCCCCCCCCCC
- phosphate (MNXM9; chebi:43474), HO4P, charge -2, SMILES [H]OP(=O)([O-])[O-]
- 1,2-ditetradecanoyl-sn-glycerol 3-phosphate (MNXM737416; seedM:cpd15522)
- H2O (WATER; mnx:WATER), H2O, charge 0, SMILES [H]O[H]
EC numbers: 3.1.3.4 (phosphatidate phosphatase)

The same reaction in each source database:
- ModelSEED rxn09063 (Phosphatidate phosphatase (periplasmic, n-C14:0); PAPA140pp; Phosphatidate phosphatase (n-C14:0)): H2O + 1,2-ditetradecanoyl-sn-glycerol 3-phosphate = Phosphate + H+ + 1,2-Diacyl-sn-glycerol ditetradecanoyl
- ModelSEED rxn30046 (Phosphatidate phosphatase (n-C14:0); PAPA140): H2O + 1,2-ditetradecanoyl-sn-glycerol 3-phosphate = Phosphate + H+ + 1,2-Diacyl-sn-glycerol ditetradecanoyl
